Data on one enzyme class from the literature (BRENDA) (part 1 of 9)
Reaction: cleavage of Leu-/- bond in angiotensinogen to generate angiotensin I

Enzyme: EC 3.4.23.15: renin.
Class: Hydrolases > Acting on peptide bonds (peptidases) > Aspartic endopeptidases
Synonyms: angiotensin-forming enzyme, angiotensinogenase, EC 3.4.99.19, EC 3.4.4.15, REN, prorenin, venom aspartic protease, SVAP, SVAP A1, SVAP B1, SVAP B2
Protein:
- Mus musculus, Rattus norvegicus, Homo sapiens, Canis lupus familiaris, Equus caballus, Sus scrofa, Bos taurus, Oryctolagus cuniculus, Callithrix sp., Ovis aries, Solea senegalensis, Felis catus [Poe 1983, Figueiredo 1983, Liu 1988, Fehrentz 1988, Egan 1988, Tong 1995, Shinagawa 1986, Kim 1986, Dealwis 1994, Hemmings 1985, Leckie 1985a, Leckie 1985b, Burt 1985, Szelke 1985, Inagami 1985, Inagami 1984, Tree 1984, Poe 1984, Ganong 1984, Inagami 1983, Ho 1982, Misono 1982a, Norman 1991, Hirose 1982, Tokita 1995]
- further papers [Morton 1982, Slater 1981a, Takii 1982, Ueno 1981, Slater 1981b, Yokosawa 1980, Takaori 1993, Sagnella 1979, Geoghegan 1991, Phillips 1979, Ito 1979, Galen 1979, Matoba 1978, Morris 1978, Dworschack 1978, Yamauchi 1992, Inagami 1977, Skeggs 1977, Corvol 1991, Devaux 1976, Cohen 1972, Newsome 1969, Campbell 1991, Inagami 1989, Evans 1990]
- further papers [Kataoka 1995, Valdenaire 1999, Vlahos 1990, Pilote 1995, Mathews 1996, Shenoy 1997, Seo 1998, Imai 1983, Hosoi 1991, Sielecki 1989, Holzman 1991, Misono 1982b, Epps 1990, Andrade 2002, Lefevre 2000, Vidotti 2004, Yuan 2006, Nabi 2006, Ferrari 2004, Cobankara 2005, Blumenfeld 2008, Velez 2007, Sarver 2007, Velloso 2007, Tsutamoto 2007]
- further papers [Nussberger 2008, Gradman 2008, Menard 2006, Goeschke 2007, Staessen 2006, Park 2008, Takahashi 2008, Vaidyanathan 2008, Fisher 2008, Hong 2008, Sultana 2009, Ayalasomayajula 2008, Bezencon 2009, Garcia 2010, Riccioni 2009, Ortiz-Capisano 2009, Gonzalez-Villalobos 2010, Whaley-Connell 2010, Israili 2010, Takahashi 2010, Yamaguchi 2009, Remen 2009, Chen 2010, Xu 2010, Burke 2010]
- further papers [Mende 2010, Schmieder 2009, Solomon 2009, Rademaker 2009, Puig 2009, Komers 2009, Pinto 2009, Duesing 2009, Moutzouri 2010, Tapaninen 2010a, Tapaninen 2010b, Politi 2009, Morales-Suarez-Varela 2010, Danser 2010, Schneider 2010, Kher 2009, Hannila-Handelberg 2010, Santos 2009, Doulton 2009, Sever 2009, Ferrario 2010, Mueller 2010, Hollenberg 2010, Kiski 2010, Jing 2010]
- further papers [Hanessian 2010, Udenigwe 2011, Wedatilake 2011, Bystrom 2010, Kondo 2010, Yamashita 2016, Armesto 2015, Girgih 2015, Riedel 2016, Ribeiro 2015]
- Watanabe heritable hyperlipidemic rabbit; Oryctolagus cuniculus [Imanishi 2008]
- healthy persons and hypertensive patients; Homo sapiens [Schwartz 2005]
- healthy persons, hypertensive patients, and patients with aldosterone- and/or cortisol secreting adenomas; Homo sapiens [Unger 2004]
- male; Mus musculus [Elased 2005]
- male sprague-dawley rats; Rattus norvegicus [Mueller 2006]
- patients with biopsy-confirmed post-transplant glomerulonephritis; Homo sapiens [Pazik 2008]
- patients with hypertension; Homo sapiens [Kushiro 2009, Dietz 2008]
- recombinant; Homo sapiens [Nakagawa 2007]

References:
[Poe 1983] Poe, M.; Wu, J.K.; Florance, J.R.; Rodkey, J.A.; Bennett, C.D.; Hoogsteen, K. Purification and properties of renin and gamma-renin from the mouse submaxillary gland (1983), J. Biol. Chem., 258, 2209-2216.
[Figueiredo 1983] Figueiredo, A.F.S.; Takii, Y.; Tsuji, H.; Kato, K.; Inagami, T. Rat kidney renin and cathepsin D: purification and comparison of properties (1983), Biochemistry, 22, 5476-5481.
[Liu 1988] Liu, C.F.; Fehrentz, J.A.; Heitz, A.; LeNguyen, D.; Castro, B.; Heitz, F.; Carelli, C.; Galen, F.X.; Corval, P. Synthesis, conformation, and antibody recognition of peptides built of the sequence of the flap of human renin (1988), Tetrahedron, 44, 675-683.
[Fehrentz 1988] Fehrentz, J.A.; Heitz, A.; Seyer, R.; Fulcrand, P.; Devilliers, R.; Castro, B.; Heitz, F.; Carelli, C. Peptides mimicking the flap of human renin: Synthesis, conformation, and antibody recognition (1988), Biochemistry, 27, 4071-4078.
[Egan 1988] Egan, D.A.; Grzegorczyk, V.; Tricarico, K.A.; Rueter, A.; Hollemann, W.H.; Marcotte, P.A. Human placental chorionic renin: Production, purification and characterization (1988), Biochim. Biophys. Acta, 965, 68-75.
[Tong 1995] Tong, L.; Pav, S.; Lamarre, D.; Pilote, L.; LaPlante, S.; Anderson, P.C.; Jung, G. High resolution crystal structure of recombinant human renin in complex with polyhydroxymonoamide inhibitors (1995), J. Mol. Biol., 250, 211-222.
[Shinagawa 1986] Shinagawa, T.; Do, Y.S.; Tam, H.; Hsueh, W.A. Complete purification of human renal renin and sequence of the amino terminus (1986), Biochem. Biophys. Res. Commun., 139, 446-454.
[Kim 1986] Kim, S.J.; Hirose, S.; Murakami, K. Purification of human plasma inactive renin by immunoaffinity chromatography on profragment-specific IgG (1986), Biochim. Biophys. Acta, 873, 27-30.
[Dealwis 1994] Dealwis, C.G.; Frazao, C.; Badasso, M.; Cooper, J.B.; Tickle, I.J.; Driessen, H.; Blundell, T.L.; Murakami, K.; Miyazaki, H.; Sueiraz-Diaz, J. X-ray analysis at 2.0 A resolution of mouse submaxillary renin complexed with a dexapeptide inhibitor CH-66, based on the 4-16 fragment of rat angiotensinogen (1994), J. Mol. Biol., 236, 342-360.
[Hemmings 1985] Hemmings, A.M.; Foundling, S.I.; Sibanda, B.L.; Wood, S.P.; Pearl, L.H.; Blundell, T. Energy calculations on aspartic proteinases: Human renin, endotiapepsin and its complex with an angiotensinogen fragment analogue, H-142 (1985), Biochem. Soc. Trans., 13, 1036-1041.
[Leckie 1985a] Leckie, B.J. Human renin inhibitors (1985), Aspartic Proteinases and their Inhibitors, Proc. FEBS Adv. Course, Meeting Date 1984 (Kostka, V. , ed. ), de Gruyter, Berlin, New York, , 443-461.
[Leckie 1985b] Leckie, B.J.; Szelke, M.; Atrash, B.; Beattie, S.R.; Hallett, A.; Jones, D.M.; McIntyre, G.D.; Suerias, J.; Webb, D.J. Human renin inhibitors (1985), Biochem. Soc. Trans., 13, 1029-1032.
[Burt 1985] Burt, D.W.; Beecroft, L.J.; Mullins, J.J.; Pioli, D.; George, H.; Brooks, J.; Walker, J.; Brammar, W.J. Mouse renin gene structure, evolution and function (1985), Aspartic Proteinases and their Inhibitors, Proc. FEBS Adv. Course, Meeting Date 1984 (Kostka, V. , ed. ), de Gruyter, Berlin, New York, , 355-377.
[Szelke 1985] Szelke, M. Chemistry of renin inhibitors (1985), Aspartic Proteinases and their Inhibitors, Proc. FEBS Adv. Course, Meeting Date 1984 (Kostka, V. , ed. ), de Gruyter, Berlin, New York, , 421-441.
[Inagami 1985] Inagami, T.; Misono, K.; Chang, J.J.; Takii, Y.; Dykes, C. Renin and general aspartyl proteases: Differences and similarities in structure and function (1985), Aspartic Proteinases and their Inhibitors, Proc. FEBS Adv. Course, Meeting Date 1984 (Kostka, V. , ed. ), de Gruyter, Berlin, New York, , 318-337.
[Inagami 1984] Inagami, T.; Misono, K.S.; Chang, J.J.; Takii, Y. Biochemistry of renin (1984), Biochem. Soc. Trans., 12, 951-953.
[Tree 1984] Tree, M.; Brown, J.J.; Leckie, B.J.; Lever, A.F.; Manthem, P.; Morton, J.J.; Robertson, J.I.; Szelke, M.; Webb, D. The renin-angiotensin converting enzyme cascade (1984), Biochem. Soc. Trans., 12, 948-951.
[Poe 1984] Poe, M.; Bergstrom, A.R.; Wu, J.K.; Bennett, C.D.; Rodkey, J.A.; Hoogsteen, K. Mouse submaxillary gland renin (1984), J. Biol. Chem., 259, 8358-8362.
[Ganong 1984] Ganong, W.F. The brain renin-angiotensin system (1984), Annu. Rev. Physiol., 46, 17-31.
[Inagami 1983] Inagami, T.; Chang, J.J.; Dykes, C.W.; Takii, Y.; Kisaragi, M.; Misono, K.S. Renin: Structural features of active enzyme and inactive precursor (1983), Fed. Proc., 42, 2729-2734.
[Ho 1982] Ho, S.C.; Izumi, H.; Michelakis, A.M. The purification and characterization of multiple forms of mouse submaxillary gland renin (1982), Biochim. Biophys. Acta, 717, 405-413.
[Misono 1982a] Misono, K.S.; Inagami, T. Structure of mouse submaxillary gland renin (1982), J. Biol. Chem., 257, 7536-7540.
[Norman 1991] Norman, J.A.; Hadjilambris, O.; Baska, R.; Sharp, D.Y.; Kumar, R. Stable expression, secretion, and characterization of active human renin in mammalian cells (1991), Mol. Pharmacol., 41, 53-59.
[Hirose 1982] Hirose, S.; Ohsawa, T.; Inagami, T.; Murakami, K. Brain renin from bovine anterior pituitary (1982), J. Biol. Chem., 257, 6316-6321.
[Tokita 1995] Tokita, Y.; Oda, H.; Franco-Saenz, R.; Mulrow, P.J. Role of the tissue renin-angiotensin system in the action of angiotensin-converting enzyme inhibitors (1995), Proc. Soc. Exp. Biol. Med., 208, 391-396.
[Morton 1982] Morton, J.P.; Surcouf, E.; Berthou, J.; Corvol, P.; Foote, S. Crystallizaion of mouse submaxillary gland renin (1982), J. Mol. Biol., 155, 539-540.
[Slater 1981a] Slater, E.E. Renin (1981), Methods Enzymol., 80, 427-442.
[Takii 1982] Takii, Y.; Inagami, T. Purification of a completely inactive renin from hog kidney and identification as renin zymogen (1982), Biochem. Biophys. Res. Commun., 104, 133-140.
[Ueno 1981] Ueno, N.; Miyazaki, H.; Hirose, S.; Murakami, K. A 56000-dalton renin-binding protein in hog kidney is an endogenous renin inhibitor (1981), J. Biol. Chem., 256, 12023-12027.
[Slater 1981b] Slater, E.E.; Strout, H.V. Pure human renin (1981), J. Biol. Chem., 256, 8164-8171.
[Yokosawa 1980] Yokosawa, H.; Holladay, L.A.; Inagami, T.; Haas, E.; Murakami, K. Human renal renin (1980), J. Biol. Chem., 255, 3498-3502.
[Takaori 1993] Takaori, K.; Kim, S.; Fukamizu, A.; Sagara, M.; Hosoi, M.; Katsuki, M.; Murakami, K.; Yamamoto, K. Biochemical characteristics of human renin expressed in transgenic mice (1993), Clin. Sci., 84, 21-29.
[Sagnella 1979] Sagnella, G.A.; Peart, W.S. Studies on the isolation and properties of renin granules from the rat kidney cortex (1979), Biochem. J., 182, 301-309.
[Geoghegan 1991] Geoghegan, K.F.; Lanzetti, A.J.; Ammirati, M.J.; Danley, D.E.; O'Connor, B.A.; Hobart, P.M. Simple procedure for recovery of crystallizable human recombinant renin from mammalian cell-conditioned medium (1991), Adv. Exp. Med. Biol., 306, 379-381.
[Phillips 1979] Phillips, M.I.; Weyhenmeyer, J.; Felix, D.; Ganten, D.; Hoffman, W.E. Evidence for an endogenous brain renin-angiotensin system (1979), Fed. Proc., 38, 2260-2266.
[Ito 1979] Ito, T.; Devaux, C.; Gautray, J.P.; Menard, J.; Corvol, P. Physicochemical properties of non-activated and activated renin from human amniotic fluid (1979), Biochim. Biophys. Acta, 569, 202-210.
[Galen 1979] Galen, F.X.; Devaux, C.; Guyenne, T.; Menard, J.; Corvol, P. Multiple forms of human renin (1979), J. Biol. Chem., 254, 4848-4855.
[Matoba 1978] Matoba, T.; Murakami, K.; Inagami, T. Rat renin: Purification and characterization (1978), Biochim. Biophys. Acta, 526, 560-571.
[Morris 1978] Morris, B.J. Properties of the activation by pepsin of inactive renin in human amniotic fluid (1978), Biochim. Biophys. Acta, 527, 86-97.
[Dworschack 1978] Dworschack, R.T.; Printz, M.P. Interaction of kidney renin with aryl-, isoalkyl-, and N-alkyl-substituted sepharose derivatives: Multiplicity of interaction sites (1978), Biochemistry, 17, 2484-2489.
[Yamauchi 1992] Yamauchi, T.; Suzuki, F.; Takahashi, A.; Tsutsumi, I.; Hori, H.; Watanabe, T.; Ishizuka, Y.; Nakamura, Y.; Muakami, K. Expression of rat renin in mammalian cells and its purification (1992), Clin. Exp. Hypertens. A, 14, 377-392.
[Inagami 1977] Inagami, T.; Murakami, K. Pure renin (1977), J. Biol. Chem., 252, 2978-2983.
[Skeggs 1977] Skeggs, L.T.; Levine, M.; Lentz, K.E.; Kahn, J.R.; Dorer, F.E. Next developments in our knowledge of the chemistry of renin (1977), Fed. Proc., 36, 1755-1759.
[Corvol 1991] Corvol, P.; Menard, J. Renin purification and cloning (1991), Hypertension, 18, 252-255.
[Devaux 1976] Devaux, C.; M้nard, J.; Sicard, P.; Corvol, P. Partial characterization of hog renin purified by affinity chromatography (1976), Eur. J. Biochem., 64, 621-627.
[Cohen 1972] Cohen, S.; Taylor, J.M.; Murakami, K.; Michelakis, A.M.; Inagami, T. Isolation and characterization of renin-like enzymes from mouse submaxillary glands (1972), Biochemistry, 11, 4286-4293.
[Newsome 1969] Newsome, H.H. Purification of bovine renin (1969), Biochim. Biophys. Acta, 185, 247-250.
[Campbell 1991] Campbell, D.J.; Valentijn, A.J.; Condron, R. Purification and amino-terminal sequence of rat kidney renin: Evidence for a two-chain structure (1991), J. Hypertens., 9, 29-33.
[Inagami 1989] Inagami, T. Structure and function of renin (1989), J. Hypertens., 7, S3-S7.
[Evans 1990] Evans, D.B.; Cornette, J.C.; Sawyer, T.K.; Staples, D.J.; De Vaux, A.E.; Sharma, S.K. Substrate specificity and inhibitor structure-activity relationships of recombinant human renin: Implications in the in vivo evaluation of renin inhibitors (1990), Biotechnol. Appl. Biochem., 12, 161-175.
[Kataoka 1995] Kataoka, K.; Kurokawa, N.; Sawada, M.; Iguchi, K.; Yanaihara, N.; Takahara, S.; Okuyama, A.; Yanaihara, C. Comparative immunochemical characterization of prorenin/renin in human extrarenal tissues and plasma with use of two specific radioummunoassay systems (1995), Biomed. Res., 16, 371-380.
[Valdenaire 1999] Valdenaire, O.; Breu, V.; Giller, T.; Bur, D.; Fischli, W. Cloning and characterization of marmoset renin: Comparison with human renin (1999), J. Cardiovasc. Pharmacol., 34, 893-897.
[Vlahos 1990] Vlahos, C.J.; Walls, J.D.; Berg, D.T.; Grinnel, B.W. The purification and characterization of recombinant human renin expressed in the human kidney cell line 293 (1990), Biochem. Biophys. Res. Commun., 171, 375-383.
[Pilote 1995] Pilote, L.; McKercher, G.; Thibeault, D.; Lamarre, D. Enzymatic characterization of purified recombinant human renin (1995), Biochem. Cell Biol., 73, 163-170.
[Mathews 1996] Mathews, S.; Doebli, H.; Pruschy, M.; Bosser, R.; D'Arcy, A.; Oefner, C.; Zulauf, M.; Gentz, R.; Breu, V.; Matile, H.; Schlaeger, J.; Fischli, W. Recombinant human renin produced in different expression systems: Biochemical properties and 3D structure (1996), Protein Expr. Purif., 7, 81-91.
[Shenoy 1997] Shenoy, U.; Cassis, L. Characterization of renin activity in brown adipose tissue (1997), Am. J. Physiol., 272, 989-999.
[Seo 1998] Seo, S.; Landry, D.W.; Oliver, J.A. Renin inhibits the vasorelaxation induced by nitroso albumin (1998), Biochem. Biophys. Res. Commun., 250, 94-98.
[Imai 1983] Imai, T.; Miyazaki, H.; Hirose, S.; Hori, H.; Hayashi, T.; Kageyema, R.; Ohkubo, H.; Nakanishi, S.; Murakami, K. Cloning and sequence analysis of cDNA for human renin precursor (1983), Proc. Natl. Acad. Sci. USA, 80, 7405.
[Hosoi 1991] Hosoi, M.; Kim, S.; Yamauchi, T.; Watanabe, T.; Murakami, K.; Suzuki, F.; Takahashi, A.; Nakamura, Y.; Yamamoto, K. Similarity between physiochemical properties of recombinant rat prorenin and native inactive renin (1991), Biochem. J., 275, 727-731.
[Sielecki 1989] Sielecki, A.R.; Hayakawa, K.; Fujinaga, M.; Murphy, M.E.P.; Fraser, M.; Muir, S.K.; Carilli, C.T.; Lewicki, J.A.; Baxter, J.D.; James, M.N.G. Structure of recombinant human renin, a target for carciovascular-active drugs, at 2.5 A resolution (1989), Science, 243, 1346-1351.
[Holzman 1991] Holzman, T.F.; Chung, C.C.; Edalji, R.; Egan, D.A.; Martin, M.; Gubbins, E.J.; Krafft, G.A.; Wang, G.T.; Thomas, A.M.; Rosenberg, S.H.; Hutchins, C. Characterization of recombinant human renin: Kinetics, pH-stability, and peptidomimetic inhibitor binding (1991), J. Protein Chem., 10, 553-563.
[Misono 1982b] Misono, K.; Chang, J.; Inagami, T. Amino acid sequence of mouse submaxillary gland renin (1982), Proc. Natl. Acad. Sci. USA, 79, 4858-4862.
[Epps 1990] Epps, D.E.; Cheney, J.; Schostarez, H.; Sawyer, T.K.; Prairie, M.; Krueger, W.C.; Mandel, F. Thermodynamics of the interaction of inhibitors with the binding site of recombinant human renin (1990), J. Med. Chem., 33, 2080-2086.
[Andrade 2002] Andrade, A.Q.; Casarini, D.E.; Schor, N.; Boim, M.A. Characterization of renin mRNA expression and enzyme activity in rat and mouse mesangial cells (2002), Braz. J. Med. Biol. Res., 35, 17-24.
[Lefevre 2000] Lefevre, G.; Gauron, S. Automated quantitative determination of the new renin inhibitor CGP 60536 by high-performance liquid chromatography (2000), J. Chromatogr. B, 738, 129-136.
[Mueller 2006] Mueller, P.J.; Sullivan, M.J.; Grindstaff, R.R.; Cunningham, J.T.; Hasser, E.M. Regulation of plasma vasopressin and renin activity in conscious hindlimb-unloaded rats (2006), Am. J. Physiol. Regul. Integr. Comp. Physiol., 291, R46-R52.
[Vidotti 2004] Vidotti, D.B.; Casarini, D.E.; Cristovam, P.C.; Leite, C.A.; Schor, N.; Boim, M.A. High glucose concentration stimulates intracellular renin activity and angiotensin II generation in rat mesangial cells (2004), Am. J. Physiol. Renal Physiol., 286, F1039-F1045.
[Yuan 2006] Yuan, L.; Wu, J.; Aluko, R.E.; Ye, X. Kinetics of renin inhibition by sodium houttuyfonate analogs (2006), Biosci. Biotechnol. Biochem., 70, 2275-2280.
[Schwartz 2005] Schwartz, G.L.; Turner, S.T. Screening for primary aldosteronism in essential hypertension: diagnostic accuracy of the ratio of plasma aldosterone concentration to plasma renin activity (2005), Clin. Chem., 51, 386-394.
[Unger 2004] Unger, N.; Lopez Schmidt, I.; Pitt, C.; Walz, M.K.; Philipp, T.; Mann, K.; Petersenn, S. Comparison of active renin concentration and plasma renin activity for the diagnosis of primary hyperaldosteronism in patients with an adrenal mass (2004), Eur. J. Endocrinol., 150, 517-523.
[Elased 2005] Elased, K.M.; Cool, D.R.; Morris, M. Novel mass spectrometric methods for evaluation of plasma angiotensin converting enzyme 1 and renin activity (2005), Hypertension, 46, 953-959.
[Nabi 2006] Nabi, A.H.; Kageshima, A.; Uddin, M.N.; Nakagawa, T.; Park, E.Y.; Suzuki, F. Binding properties of rat prorenin and renin to the recombinant rat renin/prorenin receptor prepared by a baculovirus expression system (2006), Int. J. Mol. Med., 18, 483-488.
[Ferrari 2004] Ferrari, P.; Shaw, S.G.; Nicod, J.; Saner, E.; Nussberger, J. Active renin versus plasma renin activity to define aldosterone-to-renin ratio for primary aldosteronism (2004), J. Hypertens., 22, 377-381.
[Cobankara 2005] Cobankara, V.; Oztuerk, M.A.; Kiraz, S.; Ertenli, I.; Haznedaroglu, I.C.; Pay, S.; Calgueneri, M. Renin and angiotensin-converting enzyme (ACE) as active components of the local synovial renin-angiotensin system in rheumatoid arthritis (2005), Rheumatol. Int., 25, 285-291.
[Blumenfeld 2008] Blumenfeld, J.D. Plasma renin activity for predicting antihypertensive drug efficacy (2008), Am. J. Hypertens., 21, 5-6.
[Velez 2007] Velez, J.C.; Bland, A.M.; Arthur, J.M.; Raymond, J.R.; Janech, M.G. Characterization of renin-angiotensin system enzyme activities in cultured mouse podocytes (2007), Am. J. Physiol. Renal Physiol., 293, F398-F407.
[Sarver 2007] Sarver, R.W.; Peevers, J.; Cody, W.L.; Ciske, F.L.; Dyer, J.; Emerson, S.D.; Hagadorn, J.C.; Holsworth, D.D.; Jalaie, M.; Kaufman, M.; Mastronardi, M.; McConnell, P.; Powell, N.A.; Quin, J.; Van Huis, C.A.; Zhang, E.; Mochalkin, I. Binding thermodynamics of substituted diaminopyrimidine renin inhibitors (2007), Anal. Biochem., 360, 30-40.
[Nakagawa 2007] Nakagawa, T.; Akaki, J.; Satou, R.; Takaya, M.; Iwata, H.; Katsurada, A.; Nishiuchi, K.; Ohmura, Y.; Suzuki, F.; Nakamura, Y. The His-Pro-Phe motif of angiotensinogen is a crucial determinant of the substrate specificity of renin (2007), Biol. Chem., 388, 237-246.
[Velloso 2007] Velloso, E.P.; Vieira, R.; Cabral, A.C.; Kalapothakis, E.; Santos, R.A. Reduced plasma levels of angiotensin-(1-7) and renin activity in preeclamptic patients are associated with the angiotensin I- converting enzyme deletion/deletion genotype (2007), Braz. J. Med. Biol. Res., 40, 583-590.
[Tsutamoto 2007] Tsutamoto, T.; Sakai, H.; Tanaka, T.; Fujii, M.; Yamamoto, T.; Wada, A.; Ohnishi, M.; Horie, M. Comparison of active renin concentration and plasma renin activity as a prognostic predictor in patients with heart failure (2007), Circ. J., 71, 915-921.
[Nussberger 2008] Nussberger, J.; Aubert, J.F.; Bouzourene, K.; Pellegrin, M.; Hayoz, D.; Mazzolai, L. Renin inhibition by aliskiren prevents atherosclerosis progression: comparison with irbesartan, atenolol, and amlodipine (2008), Hypertension, 51, 1306-1311.
[Gradman 2008] Gradman, A.H.; Kad, R. Renin inhibition in hypertension (2008), J. Am. Coll. Cardiol., 51, 519-528.
[Menard 2006] Menard, J.; Guyene, T.T.; Peyrard, S.; Azizi, M. Conformational changes in prorenin during renin inhibition in vitro and in vivo (2006), J. Hypertens., 24, 529-534.
[Goeschke 2007] Goeschke, R.; Stutz, S.; Rasetti, V.; Cohen, N.C.; Rahuel, J.; Rigollier, P.; Baum, H.P.; Forgiarini, P.; Schnell, C.R.; Wagner, T.; Gruetter, M.G.; Fuhrer, W.; Schilling, W.; Cumin, F.; Wood, J.M.; Maibaum, J. Novel 2,7-dialkyl-substituted 5(S)-amino-4(S)-hydroxy-8-phenyl-octanecarboxamide transition state peptidomimetics are potent and orally active inhibitors of human renin (2007), J. Med. Chem., 50, 4818-4831.
[Staessen 2006] Staessen, J.A.; Li, Y.; Richart, T. Oral renin inhibitors (2006), Lancet, 368, 1449-1456.
[Pazik 2008] Pazik, J.; Ostrowska, J.; Lewandowski, Z.; Mroz, A.; Perkowska-Ptasi?ska, A.; Baczkowska, T.; Durlik, M. Renin-angiotensin-aldosterone system inhibitors and statins prolong graft survival in post-transplant glomerulonephritis (2008), Ann. Transplant., 13, 41-45.
[Park 2008] Park, P.J.; Ahn, C.B.; Jeon, Y.J.; Je, J.Y. Renin inhibition activity by chitooligosaccharides (2008), Bioorg. Med. Chem. Lett., 18, 2471-2474.
[Takahashi 2008] Takahashi, S.; Hori, K.; Shinbo, M.; Hiwatashi, K.; Gotoh, T.; Yamada, S. Isolation of human renin inhibitor from soybean: soyasaponin I is the novel human renin inhibitor in soybean (2008), Biosci. Biotechnol. Biochem., 72, 3232-3236.
[Vaidyanathan 2008] Vaidyanathan, S.; Bartlett, M.; Dieterich, H.A.; Yeh, C.M.; Antunes, A.; Howard, D.; Dole, W.P. Pharmacokinetic interaction of the direct renin inhibitor aliskiren with furosemide and extended-release isosorbide-5-mononitrate in healthy subjects (2008), Cardiovasc. Ther., 26, 238-246.
[Fisher 2008] Fisher, N.D.; Jan Danser, A.H.; Nussberger, J.; Dole, W.P.; Hollenberg, N.K. Renal and hormonal responses to direct renin inhibition with aliskiren in healthy humans (2008), Circulation, 117, 3199-3205.
[Hong 2008] Hong, Y.; Dingemanse, J.; Mager, D.E. Pharmacokinetic/pharmacodynamic modeling of renin biomarkers in subjects treated with the renin inhibitor aliskiren (2008), Clin. Pharmacol. Ther., 84, 136-143.
[Sultana 2009] Sultana, A.; Nabi, A.H.; Biswas, K.B.; Takemoto, M.; Suzuki, F. A peptide YY inhibits the human renin activity in a pH dependent manner (2009), Front. Biosci., 14, 3286-3291.
[Kushiro 2009] Kushiro, T.; Itakura, H.; Abo, Y.; Gotou, H.; Terao, S.; Keefe, D.L. Long-term safety, tolerability, and antihypertensive efficacy of aliskiren, an oral direct renin inhibitor, in Japanese patients with hypertension (2009), Hypertens. Res., 32, 169-175.
[Imanishi 2008] Imanishi, T.; Tsujioka, H.; Ikejima, H.; Kuroi, A.; Takarada, S.; Kitabata, H.; Tanimoto, T.; Muragaki, Y.; Mochizuki, S.; Goto, M.; Yoshida, K.; Akasaka, T. Renin inhibitor aliskiren improves impaired nitric oxide bioavailability and protects against atherosclerotic changes (2008), Hypertension, 52, 563-572.
[Ayalasomayajula 2008] Ayalasomayajula, S.; Yeh, C.M.; Vaidyanathan, S.; Flannery, B.; Dieterich, H.A.; Howard, D.; Bedigian, M.P.; Dole, W.P. Effects of aliskiren, a direct renin inhibitor, on cardiac repolarization and conduction in healthy subjects (2008), J. Clin. Pharmacol., 48, 799-811.
[Bezencon 2009] Bezencon, O.; Bur, D.; Weller, T.; Richard-Bildstein, S.; Remen, L.; Sifferlen, T.; Corminboeuf, O.; Grisostomi, C.; Boss, C.; Prade, L.; Delahaye, S.; Treiber, A.; Strickner, P.; Binkert, C.; Hess, P.; Steiner, B.; Fischli, W. Design and preparation of potent, nonpeptidic, bioavailable renin inhibitors (dagger) (2009), J. Med. Chem., 52, 3689-3702.
[Dietz 2008] Dietz, R.; Dechend, R.; Yu, C.M.; Bheda, M.; Ford, J.; Prescott, M.F.; Keefe, D.L. Effects of the direct renin inhibitor aliskiren and atenolol alone or in combination in patients with hypertension (2008), J. Renin Angiotensin Aldosterone Syst., 9, 163-175.
[Garcia 2010] Garcia, P.; Schwenzer, S.; Slotta, J.E.; Scheuer, C.; Tami, A.E.; Holstein, J.H.; Histing, T.; Burkhardt, M.; Pohlemann, T.; Menger, M.D. Inhibition of angiotensin-converting enzyme stimulates fracture healing and periosteal callus formation - role of a local renin-angiotensin system (2010), Br. J. Pharmacol., 159, 1672-1680.
[Riccioni 2009] Riccioni, G.; Vitulano, N.; D’Orazio, N.; Bellocci, F. Aliskiren, the first approved renin inhibitor: Clinical application and safety in the treatment of hypertension (2009), Adv. Ther., 26, 700-710.
[Ortiz-Capisano 2009] Ortiz-Capisano, M.C.; Liao, T.D.; Ortiz, P.A.; Beierwaltes, W.H. Calcium-dependent phosphodiesterase 1C inhibits renin release from isolated juxtaglomerular cells (2009), Am. J. Physiol. Regul. Integr. Comp. Physiol., 297, R1469-R1476.
[Gonzalez-Villalobos 2010] Gonzalez-Villalobos, R.A.; Satou, R.; Ohashi, N.; Semprun-Prieto, L.C.; Katsurada, A.; Kim, C.; Upchurch, G.M.; Prieto, M.C.; Kobori, H.; Navar, L.G. Intrarenal mouse renin-angiotensin system during ANG II-induced hypertension and ACE inhibition (2010), Am. J. Physiol. Renal Physiol., 298, F150-F157.
[Whaley-Connell 2010] Whaley-Connell, A.; Nistala, R.; Habibi, J.; Hayden, M.R.; Schneider, R.I.; Johnson, M.S.; Tilmon, R.; Rehmer, N.; Ferrario, C.M.; Sowers, J.R. Comparative effect of direct renin inhibition and AT1R blockade on glomerular filtration barrier injury in the transgenic Ren2 rat (2010), Am. J. Physiol. Renal Physiol., 298, F655-F661.
[Israili 2010] Israili, Z.H.; Velasco, M.; Bermudez, V. Direct renin inhibitors as antihypertensive agents (2010), Am. J. Ther., 17, 237-254.
[Takahashi 2010] Takahashi, S.; Hori, K.; Hokari, M.; Gotoh, T.; Sugiyama, T. Inhibition of human renin activity by saponins (2010), Biomed. Res., 31, 155-159.
[Yamaguchi 2009] Yamaguchi, Y.; Menear, K.; Cohen, N.C.; Mah, R.; Cumin, F.; Schnell, C.; Wood, J.M.; Maibaum, J. The P1N-isopropyl motif bearing hydroxyethylene dipeptide isostere analogues of aliskiren are in vitro potent inhibitors of the human aspartyl protease renin (2009), Bioorg. Med. Chem. Lett., 19, 4863-4867.
[Remen 2009] Remen, L.; Bezencon, O.; Richard-Bildstein, S.; Bur, D.; Prade, L.; Corminboeuf, O.; Boss, C.; Grisostomi, C.; Sifferlen, T.; Strickner, P.; Hess, P.; Delahaye, S.; Treiber, A.; Weller, T.; Binkert, C.; Steiner, B.; Fischli, W. New classes of potent and bioavailable human renin inhibitors (2009), Bioorg. Med. Chem. Lett., 19, 6762-6765.
[Chen 2010] Chen, A.; Bayly, C.; Bezencon, O.; Richard-Bildstein, S.; Dube, D.; Dube, L.; Gagne, S.; Gallant, M.; Gaudreault, M.; Grimm, E.; Houle, R.; Lacombe, P.; Laliberte, S.; Levesque, J.F.; Liu, S.; MacDonald, D.; Mackay, B.; Martin, D.; McKay, D.; Powell, D.; Remen, L.; Soisson, S.; Toulmond, S. Design and optimization of a substituted amino propanamide series of renin inhibitors for the treatment of hypertension (2010), Bioorg. Med. Chem. Lett., 20, 2204-2209.
[Xu 2010] Xu, Z.; Cacatian, S.; Yuan, J.; Simpson, R.D.; Jia, L.; Zhao, W.; Tice, C.M.; Flaherty, P.T.; Guo, J.; Ishchenko, A.; Singh, S.B.; Wu, Z.; McKeever, B.M.; Scott, B.B.; Bukhtiyarov, Y.; Berbaum, J.; Mason, J.; Panemangalore, R.; Cappiello, M.G.; Bentley, R.; Doe, C.P.; Harrison, R.K.; McGeehan, G.M.; Dillard, L.W. Optimization of orally bioavailable alkyl amine renin inhibitors (2010), Bioorg. Med. Chem. Lett., 20, 694-699.
[Burke 2010] Burke, S.L.; Evans, R.G.; Head, G.A. Effects of chronic sympatho-inhibition on reflex control of renal blood flow and plasma renin activity in renovascular hypertension (2010), Br. J. Pharmacol., 159, 438-448.
[Mende 2010] Mende, C.W. Application of direct renin inhibition to chronic kidney disease (2010), Cardiovasc. Drugs Ther., 24, 139-149.
[Schmieder 2009] Schmieder, R.E.; Philipp, T.; Guerediaga, J.; Gorostidi, M.; Smith, B.; Weissbach, N.; Maboudian, M.; Botha, J.; van Ingen, H. Long-term antihypertensive efficacy and safety of the oral direct renin inhibitor aliskiren: a 12-month randomized, double-blind comparator trial with hydrochlorothiazide (2009), Circulation, 119, 417-425.
[Solomon 2009] Solomon, S.D.; Appelbaum, E.; Manning, W.J.; Verma, A.; Berglund, T.; Lukashevich, V.; Cherif Papst, C.; Smith, B.A.; Dahloef, B.; Dahloef, B. Effect of the direct renin inhibitor aliskiren, the angiotensin receptor blocker losartan, or both on left ventricular mass in patients with hypertension and left ventricular hypertrophy (2009), Circulation, 119, 530-537.
[Rademaker 2009] Rademaker, M.T.; Charles, C.J.; Nicholls, M.G.; Richards, A.M. Urocortin 2 inhibits furosemide-induced activation of renin and enhances renal function and diuretic responsiveness in experimental heart failure (2009), Circulation, 2, 532-540.
[Puig 2009] Puig, J.G.; Schunkert, H.; Taylor, A.A.; Boye, S.; Jin, J.; Keefe, D.L. Evaluation of the dose--response relationship of aliskiren, a direct renin inhibitor, in an 8-week, multicenter, randomized, double-blind, parallel-group, placebo-controlled study in adult patients with stage 1 or 2 essential hypertension (2009), Clin. Ther., 31, 2839-2850.
[Komers 2009] Komers, R. What is the role of renin inhibition in the treatment of diabetic kidney disease? (2009), Curr. Diab. Rep., 9, 447-452.
[Pinto 2009] Pinto, R.; Gradman, A.H. Direct renin inhibition: an update (2009), Curr. Hypertens. Rep., 11, 456-462.
[Duesing 2009] Duesing, R.; Sellers, F. ACE inhibitors, angiotensin receptor blockers and direct renin inhibitors in combination: a review of their role after the ONTARGET trial (2009), Curr. Med. Res. Opin., 25, 2287-2301.
[Moutzouri 2010] Moutzouri, E.; Florentin, M.; Elisaf, M.S.; Mikhailidis, D.P.; Liberopoulos, E.N. Aliskiren, a directrenin inhibitor, in clinical practice: a new approach in the treatment of hypertension (2010), Curr. Vasc. Pharmacol., 8, 344-362.
[Tapaninen 2010a] Tapaninen, T.; Neuvonen, P.J.; Niemi, M. Rifampicin reduces the plasma concentrations and the renin-inhibiting effect of aliskiren (2010), Eur. J. Clin. Pharmacol., 66, 497-502.
[Tapaninen 2010b] Tapaninen, T.; Neuvonen, P.J.; Niemi, M. Effect of ABCB1 haplotypes on the pharmacokinetics and renin-inhibiting effect of aliskiren (2010), Eur. J. Clin. Pharmacol., 66, 865-870.
[Politi 2009] Politi, A.; Durdagi, S.; Moutevelis-Minakakis, P.; Kokotos, G.; Papadopoulos, M.G.; Mavromoustakos, T. Application of 3D QSAR CoMFA/CoMSIA and in silico docking studies on novel renin inhibitors against cardiovascular diseases (2009), Eur. J. Med. Chem., 44, 3703-3711.
[Morales-Suarez-Varela 2010] Morales-Suarez-Varela, M.M.; Mansego, M.L.; Martin-Escudero, J.C.; Llopis-Gonzalez, A.; Chaves, F.J.; Lopez-Izquierdo, R.; Frutos-Llanes, R.; Vicedo-Cabrera, A.M. How ineffective hypertension control in subjects treated with angiotensin-converting enzyme inhibitors is related to polymorphisms in the renin-angiotensin-aldosterone system (2010), Eur. J. Pharm. Sci., 39, 380-386.
[Danser 2010] Danser, A.H. The increase in renin during renin inhibition: does it result in harmful effects by the (pro)renin receptor? (2010), Hypertens. Res., 33, 4-10.
[Schneider 2010] Schneider, M.P.; Hua, T.A.; Boehm, M.; Wachtell, K.; Kjeldsen, S.E.; Schmieder, R.E. Prevention of atrial fibrillation by renin-angiotensin system inhibition a meta-analysis (2010), J. Am. Coll. Cardiol., 55, 2299-2307.
[Kher 2009] Kher, V. Renin inhibition - benefit beyond hypertension control (2009), J. Assoc. Physicians India, 57, 518-20, 525.
[Hannila-Handelberg 2010] Hannila-Handelberg, T.; Kontula, K.K.; Paukku, K.; Lehtonen, J.Y.; Virtamo, J.; Tikkanen, I.; Hiltunen, T.P. Common genetic variations of the renin-angiotensin-aldosterone system and response to acute angiotensin I-converting enzyme inhibition in essential hypertension (2010), J. Hypertens., 28, 771-779.
[Santos 2009] Santos, C.F.; Akashi, A.E.; Dionisio, T.J.; Sipert, C.R.; Didier, D.N.; Greene, A.S.; Oliveira, S.H.; Pereira, H.J.; Becari, C.; Oliveira, E.B.; Salgado, M.C. Characterization of a local renin-angiotensin system in rat gingival tissue (2009), J. Periodontol., 80, 130-139.
[Doulton 2009] Doulton, T.W.; MacGregor, G.A. Combination renin-angiotensin system blockade with the renin inhibitor aliskiren in hypertension (2009), J. Renin Angiotensin Aldosterone Syst., 10, 185-189.
[Sever 2009] Sever, P.S.; Gradman, A.H.; Azizi, M. Managing cardiovascular and renal risk: the potential of direct renin inhibition (2009), J. Renin Angiotensin Aldosterone Syst., 10, 65-76.
[Ferrario 2010] Ferrario, C.M. Addressing the theoretical and clinical advantages of combination therapy with inhibitors of the renin-angiotensin-aldosterone system: antihypertensive effects and benefits beyond BP control (2010), Life Sci., 86, 289-299.
[Mueller 2010] Mueller, A.; Schweizer, J.; Kirch, W.; Schindler, C.; Schindler, C. [Current status of antihypertensive drug treatment in primary care practice at launch of the new renin inhibitor aliskiren (RASANT)] (2010), Med. Klin., 105, 155-162.
[Hollenberg 2010] Hollenberg, N.K. Direct renin inhibition and the kidney (2010), Nat. Rev. Nephrol., 6, 49-55.
[Kiski 2010] Kiski, D.; Stepper, W.; Brand, E.; Breithardt, G.; Reinecke, H. Impact of renin-angiotensin-aldosterone blockade by angiotensin-converting enzyme inhibitors or AT-1 blockers on frequency of contrast medium-induced nephropathy: a post-hoc analysis from the Dialysis-versus-Diuresis (DVD) trial (2010), Nephrol. Dial. Transplant., 25, 759-764.
[Jing 2010] Jing, S.; Kezhou, Y.; Hong, Z.; Qun, W.; Rong, W. Effect of renin-angiotensin system inhibitors on prevention of peritoneal fibrosis in peritoneal dialysis patients (2010), Nephrology, 15, 27-32.
[Hanessian 2010] Hanessian, S.; Guesne, S.; Chenard, E. Total synthesis of "aliskiren": the first renin inhibitor in clinical practice for hypertension (2010), Org. Lett., 12, 1816-1819.
[Udenigwe 2011] Udenigwe, C.; Li, H.; Aluko, R. Quantitative structure-activity relationship modeling of renin-inhibiting dipeptides (2011), Amino Acids, 2011, 1-8.
[Wedatilake 2011] Wedatilake, Y.N.; Scanlon, M.J.; Barnes, S.C. The clinical utility of two renin mass methods to detect primary hyperaldosteronism compared with renin activity (2011), Ann. Clin. Biochem., 48, 256-262.
[Bystrom 2010] Bystrom, C.E.; Salameh, W.; Reitz, R.; Clarke, N.J. Plasma renin activity by LC-MS/MS: development of a prototypical clinical assay reveals a subpopulation of human plasma samples with substantial peptidase activity (2010), Clin. Chem., 56, 1561-1569.
[Kondo 2010] Kondo, T.; Goto, R.; Sonoda, K.; Yasuda, T.; Ono, K.; Takaki, Y.; Yatsuda, R.; Miyamura, N.; Araki, E. Plasma renin activity and aldosterone concentration are not altered by the novel calcium channel antagonist, azelnidipine, in hypertensive patients (2010), Intern. Med., 49, 637-643.
[Yamashita 2016] Yamashita, S.; Shibata, N.; Boku-Ikeda, A.; Abe, E.; Inayama, A.; Yamaguchi, T.; Higuma, A.; Inagaki, K.; Tsuyuzaki, T.; Iwamoto, S.; Ohno, S.; Yokogawa, T.; Nishikawa, K.; Biswas, K.B.; Nabi, A.H.; Nakagawa, T.; Suzuki, F.; Ebihara, A. Escherichia coli-based production of recombinant ovine angiotensinogen and its characterization as a renin substrate (2016), BMC Biotechnol., 16, 33 .
[Armesto 2015] Armesto, P.; Cousin, X.; Salas-Leiton, E.; Asensio, E.; Manchado, M.; Infante, C. Molecular characterization and transcriptional regulation of the renin-angiotensin system genes in Senegalese sole (Solea senegalensis Kaup, 1858) differential gene regulation by salinity (2015), Comp. Biochem. Physiol. A, 184, 6-19 .
[Girgih 2015] Girgih, A.T.; Nwachukwu, I.D.; Hasan, F.; Fagbemi, T.N.; Gill, T.; Aluko, R.E. Kinetics of the inhibition of renin and angiotensin I-converting enzyme by cod (Gadus morhua) protein hydrolysates and their antihypertensive effects in spontaneously hypertensive rats (2015), Food Nutr. Res., 59, 29788 .
[Riedel 2016] Riedel, J.; Badewien-Rentzsch, B.; Kohn, B.; Hoeke, L.; Einspanier, R. Characterization of key genes of the renin-angiotensin system in mature feline adipocytes and during invitro adipogenesis (2016), J. Anim. Physiol. Anim. Nutr. (Berl.), 100, 1139-1148 .
[Ribeiro 2015] Ribeiro, A.A.; Palomino, Z.; Lima, M.P.; Souza, L.E.; Ferreira, D.S.; Pesquero, J.B.; Irigoyen, M.C.; Pesquero, J.L.; Casarini, D.E. Characterization of the renal renin-angiotensin system in transgenic mice that express rat tonin (2015), J. Renin Angiotensin Aldosterone Syst., 16, 947-955 .